EC 1.3.8.14: L-prolyl-[peptidyl-carrier protein] dehydrogenase

Class: Oxidoreductases (EC 1.-.-.-) > Acting on the CH-CH group of donors (EC 1.3.-.-) > With a flavin as acceptor (EC 1.3.8.-)
Reaction catalysed:
- L-prolyl-[peptidyl-carrier protein] + 2 oxidized [electron-transfer flavoprotein] + H(+) = (1H-pyrrole-2-carbonyl)-[peptidyl-carrier protein] + 2 reduced [electron-transfer flavoprotein]
Rhea reactions: L-prolyl-[peptidyl-carrier protein] + 2 oxidized [electron-transfer flavoprotein] + H(+) = (1H-pyrrole-2-carbonyl)-[peptidyl-carrier protein] + 2 reduced [electron-transfer flavoprotein] (RHEA:55152)
Comments:
- The enzyme participates in the biosynthesis of several pyrrole-containing compounds, such as undecylprodigiosin, prodigiosin, pyoluteorin, and coumermycin A1.
- It is believed to catalyze the formation of a Delta(2)-pyrrolin-2-yl(carbonyl)-S-[peptidyl-carrier protein] intermediate, followed by a two-electron oxidation to 1H-pyrrol-2-carbonyl-[peptidyl-carrier protein].
Cofactors recorded on its proteins: FAD (3)
Pathways recorded on its proteins:
- Antibiotic biosynthesis; prodigiosin biosynthesis (1)

Swiss-Prot proteins (3 in 3 organisms):
- Prodigiosinella confusarubida (Serratia sp. (strain ATCC 39006)): pigA (Q5W271)
- Pseudomonas fluorescens (strain ATCC BAA-477 / NRRL B-23932 / Pf-5): pltE (Q4KCY6)
- Streptomyces coelicolor (strain ATCC BAA-471 / A3(2) / M145): redW (O54143)
